Regulon: SdhR regulon
Organism: Comamonas testosteroni KF-1
Source: RegPrecise 3
Regulator type: Transcription factor
Size: 13 genes in 3 operons
Method: comparative genomics reconstruction; positions are relative to the first gene's start codon
Biological process: Tricarboxylic acid cycle
Regulator family: GntR/Others
Regulator locus tag: CtesDRAFT_0621
Regulog: SdhR - Comamonadaceae

Regulated operons:
- sdhR-sdhC-sdhD-sdhA-sdhB-COG2938-gltA. Site: TCTTATGTCTTATATAAGATATGATC at -4 (score 7.2). Genes: sdhR (CtesDRAFT_0621): Transcriptional regulator of TCA cycle, GntR family; sdhC (CtesDRAFT_0620): Succinate dehydrogenase cytochrome b-556 subunit; sdhD (CtesDRAFT_0619): Succinate dehydrogenase hydrophobic membrane anchor protein; sdhA (CtesDRAFT_0618): Succinate dehydrogenase flavoprotein subunit (EC 1.3.99.1); sdhB (CtesDRAFT_0617): Succinate dehydrogenase iron-sulfur protein (EC 1.3.99.1); COG2938 (CtesDRAFT_0616): succinate dehydrogenase iron-sulfur subunit; gltA (CtesDRAFT_0615): Citrate synthase (si) (EC 2.3.3.1).
- mdh-tam-citE-Aave_2209-acnB. Site: GATCATATCTTATATAAGACATAAGA at -155 (score 7.2). Genes: mdh (CtesDRAFT_0622): Malate dehydrogenase (EC 1.1.1.37); tam (CtesDRAFT_0623): Trans-aconitate 2-methyltransferase (EC 2.1.1.144); citE (CtesDRAFT_0624): Citrate lyase beta chain (EC 4.1.3.6); Aave_2209 (CtesDRAFT_0625): hypothetical protein; acnB (CtesDRAFT_0626): Aconitate hydratase (EC 4.2.1.3).
- aceA. Site: ATTTCAGTCTTTTATAAGACATAAGA at -109 (score 6.1). Genes: aceA (CtesDRAFT_0860): Isocitrate lyase (EC 4.1.3.1).
